Galangin (cpd06934) in ModelSEED biochemistry

formula C15H8O5, charge -2, mass 269.0; SMILES O=c1c(O)c(-c2ccccc2)oc2cc([O-])cc([O-])c12; InChIKey VCCRNZQBSJXYJD-UHFFFAOYSA-L

Synonyms: 3,5,7-Trihydroxyflavone; 3,5,7-trihydroxy-2-phenyl-4H-benzopyran-4-one; 3,5,7-trihydroxyflavone; 4H-1-benzopyran-4-one, 3,5,7-trihydroxy-2-phenyl-; norizalpinin

KEGG C10044; MetaCyc CPD-13502

Formed in:
- O2 + 2-Oxoglutarate + Pinobanksin => H2O + CO2 + Succinate + H+ + Galangin (rxn07871, EC 1.14.11.23)
Consumed in:
- O2 + Galangin + Reduced flavin <=> H2O + H+ + Flavin + Kaempferol (rxn44180)